Chemokine signaling pathway (SBML model, repository biomodels-net/path2models)

Organism: Homo sapiens
Annotated as: KEGG hsa04062, GO:0070098

Model of “Chemokine signaling pathway” in “Homo sapiens (human)”
Inflammatory immune response requires the recruitment of leukocytes to the site of inflammation upon foreign insult. Chemokines are small chemoattractant peptides that provide directional cues for the cell trafficking and thus are vital for protective host response. In addition, chemokines regulate plethora of biological processes of hematopoietic cells to lead cellular activation, differentiation and survival. The chemokine signal is transduced by chemokine receptors (G-protein coupled receptors) expressed on the immune cells. After receptor activation, the alpha- and beta-gamma-subunits of G protein dissociate to activate diverse downstream pathways resulting in cellular polarization and actin reorganization. Various members of small GTPases are involved in this process. Induction of nitric oxide and production of reactive oxygen species are as well regulated by chemokine signal via calcium mobilization and diacylglycerol production.
Original Entry
KGML comment: “Creation date: Jun 24, 2011 11:29:10 +0900 (GMT+09:00)”
KGML version was: 0.71

Compartments: Chemokine signaling pathway (size 1)

Species
- CCR1: symbol qual_CCR1; KEGG hsa:10663; KEGG hsa:10803; KEGG hsa:1230; KEGG hsa:1232; KEGG hsa:1233; KEGG hsa:1234; KEGG hsa:1235; KEGG hsa:1236. Original Kegg Entry Description for “CXCR6, BONZO, CD186, STRL33, TYMSTR”: chemokine (C-X-C motif) receptor 6 Description for “CCR9, CDw199, GPR-9-6, GPR28”: chemokine (C-C motif) receptor 9 Description for “CCR1, CD191, CKR-1, CKR1, CMKBR1, HM145, MIP1aR, SCYAR1”: chemokine (C-C motif) receptor 1 Description for “CCR3, CC-CKR-3, CD193, CKR3, CMKBR3, MGC102841”: chemokine (C-C motif) receptor 3 Description for “CCR4, CC-CKR-4, CD194, CKR4, CMKBR4, ChemR13, HGCN:14099, K5-5, MGC88293”: chemokine (C-C motif) receptor 4 Description for “CCR5, CC-CKR-5, CCCKR5, CD195, CKR-5, CKR5, CMKBR5, FLJ78003
- CXCL1: symbol qual_CXCL1; KEGG hsa:10344; KEGG hsa:10563; KEGG hsa:10850; KEGG hsa:2919; KEGG hsa:2920; KEGG hsa:2921; KEGG hsa:3576; KEGG hsa:3627. Original Kegg Entry Description for “CCL26, IMAC, MGC126714, MIP-4a, MIP-4alpha, SCYA26, TSC-1”: chemokine (C-C motif) ligand 26 Description for “CXCL13, ANGIE, ANGIE2, BCA-1, BCA1, BLC, BLR1L, SCYB13”: chemokine (C-X-C motif) ligand 13 Description for “CCL27, ALP, CTACK, CTAK, ESKINE, ILC, PESKY, SCYA27”: chemokine (C-C motif) ligand 27 Description for “CXCL1, FSP, GRO1, GROa, MGSA, MGSA-a, NAP-3, SCYB1”: chemokine (C-X-C motif) ligand 1 (melanoma growth stimulating activity, alpha) Description for “CXCL2, CINC-2a, GRO2, GROb, MGSA-b, MIP-2a, MIP2, MIP2A, SCYB2”: chemokine (C-X-C motif) ligan
- JAK: symbol qual_JAK; KEGG hsa:3717; KEGG hsa:3718; GeneID 3717; GeneID 3718; OMIM:147796; OMIM:600173; Ensembl ENSG00000096968; Ensembl ENSG00000105639. Original Kegg Entry Description for “JAK2, JTK10”: Janus kinase 2 Description for “JAK3, JAK-3, JAK3_HUMAN, JAKL, L-JAK, LJAK”: Janus kinase 3 (EC:2.7.10.2)
- Regulation of actin cytoskeleton: symbol qual_Regulation_of_actin_cytoskeleton; KEGG hsa04810; GO:0030036. Original Kegg Entry Regulation of actin cytoskeleton - Homo sapiens (human)
- Cytokine-cytokine receptor interaction: symbol qual_Cytokinecytokine_receptor_interaction; KEGG hsa04060. Original Kegg Entry Cytokine-cytokine receptor interaction - Homo sapiens (human)
- PTK2: symbol qual_PTK2; KEGG hsa:5747; GeneID 5747; OMIM:600758; Ensembl ENSG00000169398; UniProt Q05397 PTK2; UniProt B4E2N6 PTK2; UniProt Q59GM6; UniProt Q658W2. Original Kegg Entry Description for “PTK2, FADK, FAK, FAK1, FRNK, PPP1R71, pp125FAK”: PTK2 protein tyrosine kinase 2
- LYN: symbol qual_LYN; KEGG hsa:2268; KEGG hsa:3055; KEGG hsa:4067; KEGG hsa:6714; GeneID 2268; GeneID 3055; GeneID 4067; GeneID 6714. Original Kegg Entry Description for “FGR, FLJ43153, MGC75096, SRC2, c-fgr, c-src2, p55-Fgr, p55c-fgr, p58-Fgr, p58c-fgr”: Gardner-Rasheed feline sarcoma viral (v-fgr) oncogene homolog (EC:2.7.10.2) Description for “HCK, JTK9”: hemopoietic cell kinase Description for “LYN, FLJ26625, JTK8”: v-yes-1 Yamaguchi sarcoma viral related oncogene homolog (EC:2.7.10.2) Description for “SRC, ASV, SRC1, c-SRC, p60-Src”: v-src sarcoma (Schmidt-Ruppin A-2) viral oncogene homolog (avian)
- PXN: symbol qual_PXN; KEGG hsa:5829; GeneID 5829; OMIM:602505; Ensembl ENSG00000089159; UniProt P49023 PXN; hgnc HGNC:9718. Original Kegg Entry Description for “PXN, FLJ16691”: paxillin
- RHOA: symbol qual_RHOA; KEGG hsa:387; GeneID 387; OMIM:165390; Ensembl ENSG00000067560; UniProt P61586 RHOA; UniProt Q9BVT0; hgnc HGNC:667. Original Kegg Entry Description for “RHOA, ARH12, ARHA, RHO12, RHOH12”: ras homolog gene family, member A
- PIK3: symbol qual_PIK3; KEGG hsa:23533; KEGG hsa:5290; KEGG hsa:5291; KEGG hsa:5293; KEGG hsa:5294; KEGG hsa:5295; KEGG hsa:5296; KEGG hsa:8503. Original Kegg Entry Description for “PIK3R5, F730038I15Rik, FLJ26116, FOAP-2, P101-PI3K, p101”: phosphoinositide-3-kinase, regulatory subunit 5 Description for “PIK3CA, MGC142161, MGC142163, PI3K, p110-alpha”: phosphoinositide-3-kinase, catalytic, alpha polypeptide Description for “PIK3CB, DKFZp779K1237, MGC133043, P110BETA, PI3K, PI3KBETA, PIK3C1”: phosphoinositide-3-kinase, catalytic, beta polypeptide (EC:2.7.1.153) Description for “PIK3CD, P110DELTA, PI3K, p110D”: phosphoinositide-3-kinase, catalytic, delta polypeptide (EC:2.7.1.153) Description for “PIK3CG, PI3CG, PI3K, PI3Kgamma, PIK3”: p
- PLCB: symbol qual_PLCB; KEGG hsa:23236; KEGG hsa:5330; KEGG hsa:5331; KEGG hsa:5332; GeneID 23236; GeneID 5330; GeneID 5331; GeneID 5332. Original Kegg Entry Description for “PLCB1, EIEE12, FLJ45792, PI-PLC, PLC-154, PLC-I, PLC154, PLCB1A, PLCB1B”: phospholipase C, beta 1 (phosphoinositide-specific) (EC:3.1.4.11) Description for “PLCB2, FLJ38135”: phospholipase C, beta 2 (EC:3.1.4.11) Description for “PLCB3, FLJ37084”: phospholipase C, beta 3 (phosphatidylinositol-specific) (EC:3.1.4.11) Description for “PLCB4, FLJ16169, PI-PLC”: phospholipase C, beta 4 (EC:3.1.4.11)
- Diglyceride: symbol qual_Diglyceride; KEGG C00165; CHEBI:18035. Original Kegg Entry Diglyceride All given names: Diacylglycerol Diglyceride Formula: C5H6O5R2
- Ins(1,4,5)P3: symbol qual_Ins145P3; KEGG C01245; CHEBI:16595. Original Kegg Entry Ins(1,4,5)P3 All given names: D-myo-Inositol 1,4,5-trisphosphate 1D-myo-Inositol 1,4,5-trisphosphate Inositol 1,4,5-trisphosphate Ins(1,4,5)P3 Formula: C6H15O15P3
- Ca2+: symbol qual_Ca2; KEGG C00076; CHEBI:29108. Original Kegg Entry Calcium ion All given names: Calcium cation Ca2+ Calcium(2+) Calcium ion Formula: Ca
- Leukocyte transendothelial migration: symbol qual_Leukocyte_transendothelial_migration; KEGG hsa04670; GO:0050900. Original Kegg Entry Leukocyte transendothelial migration - Homo sapiens (human)
- SHC: symbol qual_SHC; KEGG hsa:25759; KEGG hsa:399694; KEGG hsa:53358; KEGG hsa:6464; GeneID 25759; GeneID 399694; GeneID 53358; GeneID 6464. Original Kegg Entry Description for “SHC2, SCK, SHCB, SLI”: SHC (Src homology 2 domain containing) transforming protein 2 Description for “SHC4, MGC34023, RaLP, SHCD”: SHC (Src homology 2 domain containing) family, member 4 Description for “SHC3, DKFZp686H1544, FLJ45325, N-Shc, NSHC, RAI, SHCC”: SHC (Src homology 2 domain containing) transforming protein 3 Description for “SHC1, FLJ26504, SHC, SHCA”: SHC (Src homology 2 domain containing) transforming protein 1
- GNAI: symbol qual_GNAI; KEGG hsa:2770; KEGG hsa:2771; KEGG hsa:2773; GeneID 2770; GeneID 2771; GeneID 2773; OMIM:139310; OMIM:139360. Original Kegg Entry Description for “GNAI1, Gi”: guanine nucleotide binding protein (G protein), alpha inhibiting activity polypeptide 1 Description for “GNAI2, GIP, GNAI2B, H_LUCA15.1, H_LUCA16.1”: guanine nucleotide binding protein (G protein), alpha inhibiting activity polypeptide 2 Description for “GNAI3, 87U6, FLJ26559”: guanine nucleotide binding protein (G protein), alpha inhibiting activity polypeptide 3
- GNG13: symbol qual_GNG13; KEGG hsa:10681; KEGG hsa:2782; KEGG hsa:2783; KEGG hsa:2784; KEGG hsa:2785; KEGG hsa:2786; KEGG hsa:2787; KEGG hsa:2788. Original Kegg Entry Description for “GNB5, FLJ37457, FLJ43714, GB5”: guanine nucleotide binding protein (G protein), beta 5 Description for “GNB1”: guanine nucleotide binding protein (G protein), beta polypeptide 1 Description for “GNB2”: guanine nucleotide binding protein (G protein), beta polypeptide 2 Description for “GNB3”: guanine nucleotide binding protein (G protein), beta polypeptide 3 Description for “GNG3”: guanine nucleotide binding protein (G protein), gamma 3 Description for “GNG4, DKFZp547K1018, FLJ23803, FLJ34187”: guanine nucleotide binding protein (G protein), gamma 4 Descript
- GRB2: symbol qual_GRB2; KEGG hsa:2885; GeneID 2885; OMIM:108355; Ensembl ENSG00000177885; UniProt P62993 GRB2; UniProt B0LPF3; hgnc HGNC:4566. Original Kegg Entry Description for “GRB2, ASH, EGFRBP-GRB2, Grb3-3, MST084, MSTP084, NCKAP2”: growth factor receptor-bound protein 2
- BCAR1: symbol qual_BCAR1; KEGG hsa:9564; GeneID 9564; OMIM:602941; Ensembl ENSG00000050820; UniProt P56945 BCAR1; UniProt B4DEV4 BCAR1; UniProt B4DIW5 BCAR1; UniProt E9PCL5 BCAR1. Original Kegg Entry Description for “BCAR1, CAS, CAS1, CASS1, CRKAS, FLJ12176, FLJ45059, P130Cas”: breast cancer anti-estrogen resistance 1
- ELMO1: symbol qual_ELMO1; KEGG hsa:9844; GeneID 9844; OMIM:606420; Ensembl ENSG00000155849; UniProt Q92556 ELMO1; UniProt A4D1X5; hgnc HGNC:16286. Original Kegg Entry Description for “ELMO1, CED-12, CED12, ELMO-1, KIAA0281, MGC126406”: engulfment and cell motility 1
- CRK: symbol qual_CRK; KEGG hsa:1398; KEGG hsa:1399; GeneID 1398; GeneID 1399; OMIM:164762; OMIM:602007; Ensembl ENSG00000167193; Ensembl ENSG00000099942. Original Kegg Entry Description for “CRK, CRKII”: v-crk sarcoma virus CT10 oncogene homolog (avian) Description for “CRKL”: v-crk sarcoma virus CT10 oncogene homolog (avian)-like
- GRK6: symbol qual_GRK6; KEGG hsa:131890; KEGG hsa:156; KEGG hsa:157; KEGG hsa:2868; KEGG hsa:2869; KEGG hsa:2870; KEGG hsa:6011; GeneID 131890. Original Kegg Entry Description for “GRK7, GPRK7”: G protein-coupled receptor kinase 7 (EC:2.7.11.14 2.7.11.16) Description for “ADRBK1, BARK1, BETA-ARK1, FLJ16718, GRK2”: adrenergic, beta, receptor kinase 1 (EC:2.7.11.15) Description for “ADRBK2, BARK2, GRK3”: adrenergic, beta, receptor kinase 2 (EC:2.7.11.15) Description for “GRK4, GPRK2L, GPRK4, GRK4a, IT11”: G protein-coupled receptor kinase 4 (EC:2.7.11.16) Description for “GRK5, FLJ39780, GPRK5”: G protein-coupled receptor kinase 5 (EC:2.7.11.16) Description for “GRK6, FLJ32135, GPRK6”: G protein-coupled receptor kinase 6 (EC:2.7.11.16)
- ARRB: symbol qual_ARRB; KEGG hsa:408; KEGG hsa:409; GeneID 408; GeneID 409; OMIM:107940; OMIM:107941; Ensembl ENSG00000137486; Ensembl ENSG00000141480. Original Kegg Entry Description for “ARRB1, ARB1, ARR1”: arrestin, beta 1 Description for “ARRB2, ARB2, ARR2, BARR2, DKFZp686L0365”: arrestin, beta 2
- ROCK: symbol qual_ROCK; KEGG hsa:6093; KEGG hsa:9475; GeneID 6093; GeneID 9475; OMIM:601702; OMIM:604002; Ensembl ENSG00000067900; Ensembl ENSG00000134318. Original Kegg Entry Description for “ROCK1, MGC131603, MGC43611, P160ROCK, PRO0435, ROCK-I”: Rho-associated, coiled-coil containing protein kinase 1 (EC:2.7.11.1) Description for “ROCK2, KIAA0619, ROCK-II”: Rho-associated, coiled-coil containing protein kinase 2 (EC:2.7.11.1)
- Jak-STAT signaling pathway: symbol qual_JakSTAT_signaling_pathway; KEGG hsa04630; GO:0007259. Original Kegg Entry Jak-STAT signaling pathway - Homo sapiens (human)
- VAV: symbol qual_VAV; KEGG hsa:10451; KEGG hsa:7409; KEGG hsa:7410; GeneID 10451; GeneID 7409; GeneID 7410; OMIM:605541; OMIM:164875. Original Kegg Entry Description for “VAV3, FLJ40431”: vav 3 guanine nucleotide exchange factor Description for “VAV1, VAV”: vav 1 guanine nucleotide exchange factor Description for “VAV2, VAV-2”: vav 2 guanine nucleotide exchange factor
- ITK: symbol qual_ITK; KEGG hsa:3702; GeneID 3702; OMIM:186973; Ensembl ENSG00000113263; UniProt Q08881 ITK; hgnc HGNC:6171; EC 2.7.10.2. Original Kegg Entry Description for “ITK, EMT, LYK, MGC126257, MGC126258, PSCTK2”: IL2-inducible T-cell kinase (EC:2.7.10.2)
- CDC42: symbol qual_CDC42; KEGG hsa:998; GeneID 998; OMIM:116952; Ensembl ENSG00000070831; UniProt P60953 CDC42; hgnc HGNC:1736. Original Kegg Entry Description for “CDC42, CDC42Hs, G25K”: cell division cycle 42 (GTP binding protein, 25kDa)
- ADCY: symbol qual_ADCY; KEGG hsa:107; KEGG hsa:108; KEGG hsa:109; KEGG hsa:111; KEGG hsa:112; KEGG hsa:113; KEGG hsa:114; KEGG hsa:115. Original Kegg Entry Description for “ADCY1, AC1”: adenylate cyclase 1 (brain) (EC:4.6.1.1) Description for “ADCY2, AC2, FLJ16822, FLJ45092, HBAC2, KIAA1060, MGC133314”: adenylate cyclase 2 (brain) (EC:4.6.1.1) Description for “ADCY3, AC3, KIAA0511”: adenylate cyclase 3 (EC:4.6.1.1) Description for “ADCY5, AC5”: adenylate cyclase 5 (EC:4.6.1.1) Description for “ADCY6, AC6, DKFZp779F075, KIAA0422”: adenylate cyclase 6 (EC:4.6.1.1) Description for “ADCY7, AC7, FLJ36387, KIAA0037”: adenylate cyclase 7 (EC:4.6.1.1) Description for “ADCY8, AC8, ADCY3, HBAC1”: adenylate cyclase 8 (brain) (EC:4.6.1.1)
- RASGRP2: symbol qual_RASGRP2; KEGG hsa:10235; GeneID 10235; OMIM:605577; Ensembl ENSG00000068831; UniProt Q7LDG7 RASGRP2; hgnc HGNC:9879. Original Kegg Entry Description for “RASGRP2, CALDAG-GEFI, CDC25L”: RAS guanyl releasing protein 2 (calcium and DAG-regulated)
- RAP1: symbol qual_RAP1; KEGG hsa:5906; KEGG hsa:5908; GeneID 5906; GeneID 5908; OMIM:179520; OMIM:179530; Ensembl ENSG00000116473; Ensembl ENSG00000127314. Original Kegg Entry Description for “RAP1A, KREV-1, KREV1, RAP1, SMGP21”: RAP1A, member of RAS oncogene family Description for “RAP1B, DKFZp586H0723, FLJ18601, K-REV, RAL1B”: RAP1B, member of RAS oncogene family
- WAS: symbol qual_WAS; KEGG hsa:7454; KEGG hsa:8976; GeneID 7454; GeneID 8976; OMIM:300392; OMIM:605056; Ensembl ENSG00000015285; Ensembl ENSG00000106299. Original Kegg Entry Description for “WAS, IMD2, SCNX, THC, THC1, WASP”: Wiskott-Aldrich syndrome (eczema-thrombocytopenia) Description for “WASL, DKFZp779G0847, MGC48327, N-WASP, NWASP”: Wiskott-Aldrich syndrome-like
- PRKC: symbol qual_PRKC; KEGG hsa:5579; KEGG hsa:5580; GeneID 5579; GeneID 5580; OMIM:176970; OMIM:176977; Ensembl ENSG00000166501; Ensembl ENSG00000163932. Original Kegg Entry Description for “PRKCB, MGC41878, PKC-beta, PKCB, PRKCB1, PRKCB2”: protein kinase C, beta Description for “PRKCD, MAY1, MGC49908, PKCD, nPKC-delta”: protein kinase C, delta
- PARD3: symbol qual_PARD3; KEGG hsa:56288; GeneID 56288; OMIM:606745; Ensembl ENSG00000148498; UniProt Q8TEW0 PARD3; UniProt F5H5T0 PARD3; UniProt Q6IQ47 PARD3; hgnc HGNC:16051. Original Kegg Entry Description for “PARD3, ASIP, Baz, Bazooka, FLJ21015, PAR3, PAR3alpha, PARD3A, SE2-5L16, SE2-5LT1, SE2-5T2”: par-3 partitioning defective 3 homolog (C. elegans)
- PRKCZ: symbol qual_PRKCZ; KEGG hsa:5590; GeneID 5590; OMIM:176982; Ensembl ENSG00000067606; UniProt Q05513 PRKCZ; UniProt B7Z2J7 PRKCZ; UniProt E9PCW2 PRKCZ; hgnc HGNC:9412. Original Kegg Entry Description for “PRKCZ, PKC-ZETA, PKC2”: protein kinase C, zeta (EC:2.7.11.13)
- TIAM: symbol qual_TIAM; KEGG hsa:26230; KEGG hsa:7074; GeneID 26230; GeneID 7074; OMIM:604709; OMIM:600687; Ensembl ENSG00000146426; Ensembl ENSG00000156299. Original Kegg Entry Description for “TIAM2, FLJ41865, STEF, TIAM-2”: T-cell lymphoma invasion and metastasis 2 Description for “TIAM1, FLJ36302”: T-cell lymphoma invasion and metastasis 1
- NCF1: symbol qual_NCF1; KEGG hsa:653361; GeneID 653361; OMIM:608512; Ensembl ENSG00000158517; UniProt P14598 NCF1; hgnc HGNC:7660. Original Kegg Entry Description for “NCF1, FLJ79451, NCF1A, NOXO2, SH3PXD1A, p47phox”: neutrophil cytosolic factor 1
- cAMP: symbol qual_cAMP; KEGG C00575; CHEBI:17489. Original Kegg Entry cAMP All given names: 3',5'-Cyclic AMP Cyclic adenylic acid Cyclic AMP Adenosine 3',5'-phosphate Adenosine 3',5'-cyclic phosphate cAMP Formula: C10H12N5O6P
- PRK: symbol qual_PRK; KEGG hsa:5566; KEGG hsa:5567; KEGG hsa:5568; KEGG hsa:5613; GeneID 5566; GeneID 5567; GeneID 5568; GeneID 5613. Original Kegg Entry Description for “PRKACA, MGC102831, MGC48865, PKACA”: protein kinase, cAMP-dependent, catalytic, alpha (EC:2.7.11.11) Description for “PRKACB, DKFZp781I2452, MGC41879, MGC9320, PKACB”: protein kinase, cAMP-dependent, catalytic, beta (EC:2.7.11.11) Description for “PRKACG, KAPG, PKACg”: protein kinase, cAMP-dependent, catalytic, gamma (EC:2.7.11.11) Description for “PRKX, PKX1”: protein kinase, X-linked (EC:2.7.11.1)
- PTK2B: symbol qual_PTK2B; KEGG hsa:2185; GeneID 2185; OMIM:601212; Ensembl ENSG00000120899; UniProt Q14289 PTK2B; UniProt Q6PID4 PTK2B; hgnc HGNC:9612; EC 2.7.10.2. Original Kegg Entry Description for “PTK2B, CADTK, CAKB, FADK2, FAK2, PKB, PTK, PYK2, RAFTK”: PTK2B protein tyrosine kinase 2 beta
- PAK1: symbol qual_PAK1; KEGG hsa:5058; GeneID 5058; OMIM:602590; Ensembl ENSG00000149269; UniProt Q13153 PAK1; hgnc HGNC:8590; EC 2.7.11.1. Original Kegg Entry Description for “PAK1, MGC130000, MGC130001, PAKalpha”: p21 protein (Cdc42/Rac)-activated kinase 1 (EC:2.7.11.1)
- STAT: symbol qual_STAT; KEGG hsa:6772; KEGG hsa:6773; KEGG hsa:6774; KEGG hsa:6777; GeneID 6772; GeneID 6773; GeneID 6774; GeneID 6777. Original Kegg Entry Description for “STAT1, CANDF7, DKFZp686B04100, ISGF-3, STAT91”: signal transducer and activator of transcription 1, 91kDa Description for “STAT2, ISGF-3, MGC59816, P113, STAT113”: signal transducer and activator of transcription 2, 113kDa Description for “STAT3, APRF, FLJ20882, HIES, MGC16063”: signal transducer and activator of transcription 3 (acute-phase response factor) Description for “STAT5B, STAT5”: signal transducer and activator of transcription 5B
- MAPK: symbol qual_MAPK; KEGG hsa:5594; KEGG hsa:5595; GeneID 5594; GeneID 5595; OMIM:176948; OMIM:601795; Ensembl ENSG00000100030; Ensembl ENSG00000102882. Original Kegg Entry Description for “MAPK1, ERK, ERK2, ERT1, MAPK2, P42MAPK, PRKM1, PRKM2, p38, p40, p41, p41mapk”: mitogen-activated protein kinase 1 Description for “MAPK3, ERK-1, ERK1, ERT2, HS44KDAP, HUMKER1A, MGC20180, P44ERK1, P44MAPK, PRKM3, p44-ERK1, p44-MAPK”: mitogen-activated protein kinase 3
- AKT: symbol qual_AKT; KEGG hsa:10000; KEGG hsa:207; KEGG hsa:208; GeneID 10000; GeneID 207; GeneID 208; OMIM:611223; OMIM:164730. Original Kegg Entry Description for “AKT3, DKFZp434N0250, PKB-GAMMA, PKBG, PRKBG, RAC-PK-gamma, RAC-gamma, STK-2”: v-akt murine thymoma viral oncogene homolog 3 (protein kinase B, gamma) (EC:2.7.11.1) Description for “AKT1, AKT, MGC99656, PKB, PKB-ALPHA, PRKBA, RAC, RAC-ALPHA”: v-akt murine thymoma viral oncogene homolog 1 Description for “AKT2, PKBB, PKBBETA, PRKBB, RAC-BETA”: v-akt murine thymoma viral oncogene homolog 2
- NRAS: symbol qual_NRAS; KEGG hsa:3265; KEGG hsa:3845; KEGG hsa:4893; GeneID 3265; GeneID 3845; GeneID 4893; OMIM:190020; OMIM:190070. Original Kegg Entry Description for “HRAS, C-BAS/HAS, C-H-RAS, C-HA-RAS1, CTLO, H-RASIDX, HAMSV, HRAS1, K-RAS, N-RAS, RASH1”: v-Ha-ras Harvey rat sarcoma viral oncogene homolog Description for “KRAS, C-K-RAS, K-RAS2A, K-RAS2B, K-RAS4A, K-RAS4B, KI-RAS, KRAS1, KRAS2, NS, NS3, RASK2”: v-Ki-ras2 Kirsten rat sarcoma viral oncogene homolog Description for “NRAS, ALPS4, N-ras, NRAS1, NS6”: neuroblastoma RAS viral (v-ras) oncogene homolog
- MAP2K1: symbol qual_MAP2K1; KEGG hsa:5604; GeneID 5604; OMIM:176872; Ensembl ENSG00000169032; UniProt Q02750 MAP2K1; UniProt A4QPA9; hgnc HGNC:6840; EC 2.7.12.2. Original Kegg Entry Description for “MAP2K1, MAPKK1, MEK1, MKK1, PRKMK1”: mitogen-activated protein kinase kinase 1 (EC:2.7.12.2)
- BRAF: symbol qual_BRAF; KEGG hsa:5894; KEGG hsa:673; GeneID 5894; GeneID 673; OMIM:164760; OMIM:164757; Ensembl ENSG00000132155; Ensembl ENSG00000157764. Original Kegg Entry Description for “RAF1, CRAF, NS5, Raf-1, c-Raf”: v-raf-1 murine leukemia viral oncogene homolog 1 Description for “BRAF, B-RAF1, BRAF1, FLJ95109, MGC126806, MGC138284, NS7, RAFB1”: v-raf murine sarcoma viral oncogene homolog B1 (EC:2.7.11.1)
- Ubiquitin mediated proteolysis: symbol qual_Ubiquitin_mediated_proteolysis; KEGG hsa04120; GO:0016567. Original Kegg Entry Ubiquitin mediated proteolysis - Homo sapiens (human)
- DOCK2: symbol qual_DOCK2; KEGG hsa:1794; GeneID 1794; OMIM:603122; Ensembl ENSG00000134516; UniProt Q92608 DOCK2; UniProt Q5XG91; hgnc HGNC:2988. Original Kegg Entry Description for “DOCK2, FLJ46592, KIAA0209”: dedicator of cytokinesis 2
- RAC: symbol qual_RAC; KEGG hsa:5879; KEGG hsa:5880; GeneID 5879; GeneID 5880; OMIM:602048; OMIM:602049; Ensembl ENSG00000136238; Ensembl ENSG00000128340. Original Kegg Entry Description for “RAC1, MGC111543, Rac-1, TC-25, p21-Rac1”: ras-related C3 botulinum toxin substrate 1 (rho family, small GTP binding protein Rac1) Description for “RAC2, EN-7, Gx, HSPC022”: ras-related C3 botulinum toxin substrate 2 (rho family, small GTP binding protein Rac2)
- RELA: symbol qual_RELA; KEGG hsa:4790; KEGG hsa:5970; GeneID 4790; GeneID 5970; OMIM:164011; OMIM:164014; Ensembl ENSG00000109320; Ensembl ENSG00000173039. Original Kegg Entry Description for “NFKB1, DKFZp686C01211, EBP-1, KBF1, MGC54151, NF-kappa-B, NF-kappaB, NFKB-p105, NFKB-p50, NFkappaB, p105, p50”: nuclear factor of kappa light polypeptide gene enhancer in B-cells 1 Description for “RELA, MGC131774, NFKB3, p65”: v-rel reticuloendotheliosis viral oncogene homolog A (avian)
- IKBKG: symbol qual_IKBKG; KEGG hsa:1147; KEGG hsa:3551; KEGG hsa:8517; GeneID 1147; GeneID 3551; GeneID 8517; OMIM:600664; OMIM:603258. Original Kegg Entry Description for “CHUK, IKBKA, IKK-alpha, IKK1, IKKA, NFKBIKA, TCF16”: conserved helix-loop-helix ubiquitous kinase Description for “IKBKB, FLJ33771, FLJ36218, FLJ38368, FLJ40509, IKK-beta, IKK2, IKKB, MGC131801, NFKBIKB”: inhibitor of kappa light polypeptide gene enhancer in B-cells, kinase beta (EC:2.7.11.10) Description for “IKBKG, AMCBX1, FIP-3, FIP3, Fip3p, IKK-gamma, IP, IP1, IP2, IPD2, NEMO”: inhibitor of kappa light polypeptide gene enhancer in B-cells, kinase gamma
- NFKBI: symbol qual_NFKBI; KEGG hsa:4792; KEGG hsa:4793; GeneID 4792; GeneID 4793; OMIM:164008; OMIM:604495; Ensembl ENSG00000100906; Ensembl ENSG00000104825. Original Kegg Entry Description for “NFKBIA, IKBA, MAD-3, NFKBI”: nuclear factor of kappa light polypeptide gene enhancer in B-cells inhibitor, alpha Description for “NFKBIB, IKBB, TRIP9”: nuclear factor of kappa light polypeptide gene enhancer in B-cells inhibitor, beta
- MAPK signaling pathway: symbol qual_MAPK_signaling_pathway; KEGG hsa04010. Original Kegg Entry MAPK signaling pathway - Homo sapiens (human)
- PREX1: symbol qual_PREX1; KEGG hsa:57580; GeneID 57580; OMIM:606905; Ensembl ENSG00000124126; UniProt Q8TCU6 PREX1; hgnc HGNC:32594. Original Kegg Entry Description for “PREX1, KIAA1415, P-REX1”: phosphatidylinositol-3,4,5-trisphosphate-dependent Rac exchange factor 1
- SOS: symbol qual_SOS; KEGG hsa:6654; KEGG hsa:6655; GeneID 6654; GeneID 6655; OMIM:182530; OMIM:601247; Ensembl ENSG00000115904; Ensembl ENSG00000100485. Original Kegg Entry Description for “SOS1, GF1, GGF1, GINGF, HGF, NS4”: son of sevenless homolog 1 (Drosophila) Description for “SOS2, FLJ25596”: son of sevenless homolog 2 (Drosophila)
- FOXO3: symbol qual_FOXO3; KEGG hsa:2309; GeneID 2309; OMIM:602681; Ensembl ENSG00000118689; UniProt O43524 FOXO3; hgnc HGNC:3821. Original Kegg Entry Description for “FOXO3, AF6q21, DKFZp781A0677, FKHRL1, FKHRL1P2, FOXO2, FOXO3A, MGC12739, MGC31925”: forkhead box O3
- GSK3: symbol qual_GSK3; KEGG hsa:2931; KEGG hsa:2932; GeneID 2931; GeneID 2932; OMIM:606784; OMIM:605004; Ensembl ENSG00000105723; Ensembl ENSG00000082701. Original Kegg Entry Description for “GSK3A, DKFZp686D0638”: glycogen synthase kinase 3 alpha (EC:2.7.11.1 2.7.11.26) Description for “GSK3B”: glycogen synthase kinase 3 beta
- Phosphatidylinositol-3,4,5-trisphosphate: symbol qual_Phosphatidylinositol345trisphosphate; KEGG C05981; CHEBI:16618. Original Kegg Entry 1,2-Diacyl-sn-glycero-3-phospho-(1'-myo-inositol-3',4',5'-bisphosphate) All given names: Phosphatidylinositol-3,4,5-trisphosphate 1-Phosphatidyl-1D-myo-inositol 3,4,5-trisphosphate 1,2-Diacyl-sn-glycero-3-phospho-(1'-myo-inositol-3',4',5'-bisphosphate) Formula: C11H20O22P4R2
- undefined: symbol qual_undefined; KEGG hsa:9844; KEGG hsa:1794. Original Kegg Entry This species is a group, consisting of 2 components: ELMO1 DOCK2

Logical rules
- CCR1: 
   inputs: CXCL1 (activates)
- JAK: 
   inputs: CCR1 (activates)
- STAT: 
   inputs: JAK (activates)
- GNAI: 
   inputs: CCR1 (activates)
- ADCY: 
   inputs: GNAI (inhibits)
- PRK: 
   inputs: ADCY (activates)
- LYN: 
   inputs: GNAI (activates)
- SHC: 
   inputs: LYN (activates)
- GRB2: 
   inputs: SHC (regulates)
- SOS: 
   inputs: GRB2 (regulates)
- NRAS: 
   inputs: SOS (activates)
- BRAF: 
   inputs: NRAS (activates)
- MAP2K1: 
   inputs: BRAF (activates)
- MAPK: 
   inputs: MAP2K1 (activates)
- PIK3: 
   inputs: LYN (activates)
- NRAS: 
   inputs: PIK3 (activates)
- PRKCZ: 
   inputs: PIK3 (activates)
- MAPK: 
   inputs: PRKCZ (activates)
- AKT: 
   inputs: PIK3 (activates)
- IKBKG: 
   inputs: AKT (regulates)
- NFKBI: 
   inputs: IKBKG (regulates)
- RELA: 
   inputs: NFKBI (regulates)
- GSK3: 
   inputs: AKT (inhibits)
- ITK: 
   inputs: LYN (activates)
- ITK: 
   inputs: PIK3 (activates)
- VAV: 
   inputs: ITK (activates)
- RAC: 
   inputs: VAV (activates)
- PAK1: 
   inputs: RAC (activates)
- CDC42: 
   inputs: VAV (activates)
- PAK1: 
   inputs: CDC42 (activates)
- WAS: 
   inputs: CDC42 (activates)
- RHOA: 
   inputs: VAV (activates)
- ROCK: 
   inputs: RHOA (activates)
- PREX1: 
   inputs: PIK3 (activates)
- RAC: 
   inputs: PREX1 (activates)
- PREX1: 
   inputs: GNG13 (activates)
- PIK3: 
   inputs: GNG13 (activates)
- undefined: 
   inputs: LYN (activates)
- RAC: 
   inputs: undefined (activates)
- PTK2B: 
   inputs: LYN (activates)
- PXN: 
   inputs: PTK2B (regulates)
- CRK: 
   inputs: PTK2B (regulates)
- PTK2: 
   inputs: LYN (activates)
- PTK2: 
   inputs: PIK3 (activates)
- PXN: 
   inputs: PTK2 (activates)
- BCAR1: 
   inputs: PTK2 (regulates)
- CRK: 
   inputs: BCAR1 (regulates)
- GNG13: 
   inputs: GNAI (regulates)
- PLCB: 
   inputs: GNG13 (activates)
- Ins(1,4,5)P3: 
   inputs: PLCB (activates)
- RASGRP2: 
   inputs: Ca2+ (activates)
- RAP1: 
   inputs: RASGRP2 (activates)
- CDC42: 
   inputs: RAP1 (activates)
- undefined: 
   inputs: CDC42 (activates)
- RAC: 
   inputs: TIAM (activates)
- PRKC: 
   inputs: Ca2+ (activates)
- PRKC: 
   inputs: PLCB (activates)
- RASGRP2: 
   inputs: Diglyceride (activates)
- NCF1: 
   inputs: PRKC (activates)
- CCR1: 
   inputs: ARRB (regulates)
- CCR1: 
   inputs: GRK6 (regulates)
- FOXO3: 
   inputs: AKT (inhibits)